magnesium chelatase (EC 6.6.1.1): catalytic mechanism

Magnesium chelatase has a vital role in chlorophyll biosynthesis, using the energy from ATP hydrolysis to insert a Mg(II) ion into a porphyrin ring. It is part of a generic family of cellular ATPases known as AAA, displaying homology in particular to Cobalt Chelatase. Three subunits make up the overall protein in bacteria, BchI, BChlH and BChlD, also conserved in higher organisms. BChlI has ATPase activity and BChlH binds to the protoporphyrin group while BChlD has an regulatory allosteric role. Currently, there is limited experimental evidence to confirm a formal mechanism of magnesium chelatase with Arg 289 in BChlI being the only identifiable catalytic residue.
Reference protein: Magnesium-chelatase 38 kDa subunit, bchI (P26239) of Rhodobacter capsulatus (strain ATCC BAA-309 / NBRC 16581 / SB1003)
Reaction: ATP(4-) (CHEBI:30616) + water (CHEBI:15377) + magnesium(2+) (CHEBI:18420) + protoporphyrin(2-) (CHEBI:57306) => ADP(3-) (CHEBI:456216) + 3 hydron (CHEBI:15378) + magnesium protoporphyrin(2-) (CHEBI:60492) + hydrogenphosphate (CHEBI:43474)

Catalytic residues:
- Arg289 (Arg289 in PDB 1g8p chain A, CATH 1.10.8.80): electrostatic stabiliser

Mechanism proposal 1 (rating 3 of 3): Binding of the porphyrin.BChlH complex and the Magnesium triggers the release of the ATP binding site of the BChI subunit which is able to hydrolyse ATP. The hydrolysis of ATP proceeds via the nucleophilic attack of a water molecule on the gamma phosphate, to form a pentavalent transition state stabilised by Arg 289. This collapses to release the products ADP and Pi, causing subunit motion which results in the transfer of Mg2+ to the porphyrin.
Step 1. 
References: Interplay between an AAA module and an integrin I domain may regulate the function of magnesium chelatase (PMID:11469861); Crystal structure of the catalytic subunit of magnesium chelatase. (PMID:27250678); The catalytic power of magnesium chelatase: a benchmark for the AAA(+) ATPases. (PMID:27176620)
